3-Hydroxymonoethylglycinexylidide (cpd16386) in ModelSEED biochemistry

formula C12H19N2O2, charge 1, mass 223.0; SMILES CC[NH2+]CC(=O)Nc1c(C)ccc(O)c1C; InChIKey YITCMQBVWIHTTA-UHFFFAOYSA-O

KEGG C16572

Formed in:
- 3-Hydroxylidocaine <=> 3-Hydroxymonoethylglycinexylidide (rxn11825)
- Monoethylglycinexylidide => 3-Hydroxymonoethylglycinexylidide (rxn11826)